MNXR133480: D-galactose 1-dehydrogenase

Reaction: NADH + 6-Phospho-D-galactono-1,5-lactone = alpha-D-galactose 6-phosphate + NAD(+)
Not balanced or not checked.
Compounds:
- NADH (MNXM10; chebi:57945), C21H27N7O14P2, charge -2, SMILES NC(=O)C1=CN([C@@H]2O[C@H](COP(=O)([O-])OP(=O)([O-])OC[C@H]3O[C@@H](N4C=NC5=C4N=CN=C5N)[C@H](O)[C@@H]3O)[C@@H](O)[C@H]2O)C=CC1
- 6-Phospho-D-galactono-1,5-lactone (MNXM164377; sabiorkM:22919)
- alpha-D-galactose 6-phosphate (MNXM1103987; chebi:47944), C6H13O9P, charge 0, SMILES O=P(O)(O)OC[C@H]1O[C@H](O)[C@H](O)[C@@H](O)[C@H]1O
- NAD(+) (MNXM8; chebi:57540), C21H26N7O14P2, charge -1, SMILES NC(=O)C1=CC=C[N+]([C@@H]2O[C@H](COP(=O)([O-])OP(=O)([O-])OC[C@H]3O[C@@H](N4C=NC5=C4N=CN=C5N)[C@H](O)[C@@H]3O)[C@@H](O)[C@H]2O)=C1
EC numbers: 1.1.1.48 (D-galactose 1-dehydrogenase); 1.1.1.49 (glucose-6-phosphate dehydrogenase (NADP(+)))

The same reaction in each source database:
- SABIO-RK 7797: NAD+ + D-Galactose 6-phosphate = NADH + H+ + 6-Phospho-D-galactono-1,5-lactone
